# Acox3, acyl-Coenzyme A oxidase 3, pristanoyl (Mus musculus)

Lipid-related gene in the LIPID MAPS Proteome Database (LMP006584). Gene ID 80911. UniProt Q9EPL9.

Synonyms: BI685180; EST-s59; PCOX
Alternate names: peroxisomal acyl-coenzyme A oxidase 3; BRCACox; pristanoyl-CoA oxidase; branched-chain acyl-CoA oxidase
Map Location: 5 B1 5
EC Number: 1.3.3.6
Catalytic Activity: Acyl-CoA + O(2) = trans-2,3-dehydroacyl-CoA + H(2)O(2).
Cofactor: Name=FAD; Xref=ChEBI:CHEBI:57692; Evidence={ECO:0000250};
Function: Oxidizes the CoA-esters of 2-methyl-branched fatty acids. {ECO:0000250}.
Pathway: Lipid metabolism; peroxisomal fatty acid beta-oxidation.
Similarity: Belongs to the acyl-CoA oxidase family. {ECO:0000305}.
Subcellular Location: Peroxisome {ECO:0000305}.
KEGG pathways: cAMP signaling pathway; Peroxisome; PPAR signaling pathway
GO function: acyl-CoA dehydrogenase activity (IEA); flavin adenine dinucleotide binding (IEA); pristanoyl-CoA oxidase activity (TAS)
GO process: fatty acid beta-oxidation (TAS); fatty acid beta-oxidation using acyl-CoA oxidase (IEA)
GO component: mitochondrion (IDA); peroxisomal matrix (TAS)
Domains: Acyl-CoA dehydrogenase/oxidase C-terminal; Acyl-CoA dehydrogenase/oxidase, N-terminal and middle domain; Acyl-CoA oxidase; Acyl-CoA oxidase, C-terminal; Acyl-CoA oxidase/dehydrogenase, central domain